A biochemical reaction

Equation
Polyvinyl alcohol + Ferricytochrome c <=> Oxidized polyvinyl alcohol + Ferrocytochrome c + H+

Compounds
- H+ (C00080, H)
- Ferricytochrome c (C00125, C42H44FeN8O8S2R4)
- Ferrocytochrome c (C00126, C42H44FeN8O8S2R4)
- Polyvinyl alcohol (C00980, (C2H4O)n)
- Oxidized polyvinyl alcohol (C01166)

Substrate-product pairs
- Ferricytochrome c / Ferrocytochrome c (RC00016)

Name of this reaction: polyvinyl-alcohol:(acceptor) oxidoreductase
KEGG reaction R03136

Enzymes
- 1.1.99.24 hydroxyacid-oxoacid transhydrogenase (EC 1.1.2.6)

Orthologs
- polyvinyl alcohol dehydrogenase (cytochrome) (pvadh, K05889)

Cross-references
- RHEA: 20160
